Thermodynamics of the reactions of glyoxylate reductase (EC 1.1.1.26), NIST TECRDB

(R)-glycerate(aq) + NAD(aq) = hydroxypyruvate(aq) + NADH(aq)
  Kohn L.D.; Jakoby W.B.; J. Biol. Chem.; 243 2486 (1968). Method: spectrophotometry.
  - K' 7.2E-05, T 298.15 K, pH 8.03, rating C
  - K' 0.0007, T 298.15 K, pH 8.85, rating C
  - K' 0.0012, T 298.15 K, pH 9.08, rating C
(R)-glycerate(aq) + NAD(aq) = hydroxypyruvate(aq) + NADH(aq)
  68KOH/WAR Method: spectrophotometry.
  - K' 0.0004, T 298.15 K, pH 8.83, rating B
  - K' 0.00023, T 298.15 K, pH 8.5, rating B
  - K' 7.4E-05, T 298.15 K, pH 8.15, rating B
(R)-glycerate(aq) + NAD(aq) = hydroxypyruvate(aq) + NADH(aq)
  Zelitch I.; J. Biol. Chem.; 216 553 (1955). Method: spectrophotometry. Buffer: pyrophosphate (0.033 mol dm-3).
  - K' 5.6E-05, T 298.15 K, pH 8.1, rating B
  - K' 0.000481, T 298.15 K, pH 9.2, rating B
  - K' 1.31E-05, T 298.15 K, pH 7.5, rating B
  - K' 0.000255, T 298.15 K, pH 8.85, rating B
  - K' 3.24E-05, T 298.15 K, pH 8, rating B
  - K' 2.71E-06, T 298.15 K, pH 7, rating B
glycolate(aq) + NAD(aq) = glyoxylate(aq) + NADH(aq)
  Zelitch I.; J. Biol. Chem.; 216 553 (1955). Method: spectrophotometry. Buffer: pyrophosphate (0.033 mol dm-3).
  - K' 1.03E-07, T 298.15 K, pH 7.82, rating B
  - K' 2.92E-07, T 298.15 K, pH 8, rating B
  - K' 2.33E-07, T 298.15 K, pH 8.1, rating B
  - K' 3.3E-07, T 298.15 K, pH 8.3, rating B
  - K' 9.29E-08, T 298.15 K, pH 7.83, rating B
  - K' 1.2E-07, T 298.15 K, pH 7.85, rating B
  - K' 3.05E-07, T 298.15 K, pH 8.4, rating B
glycolate(aq) + NAD(aq) = glyoxylate(aq) + NADH(aq)
  Kohn L.D.; Warren W.A.; J. Biol. Chem.; 245 3831 (1970). Method: spectrophotometry. Buffer: (Tris + HCl) and phosphate + Tris + HCl.
  - K' 9.3E-07, T 298.15 K, pH 8.5, rating C
  - K' 1.8E-06, T 298.15 K, pH 8.83, rating C
  - K' 7.3E-07, T 298.15 K, pH 8.5, rating C
glycolate(aq) + NAD(aq) = glyoxylate(aq) + NADH(aq)
  Kohn L.D.; Jakoby W.B.; J. Biol. Chem.; 243 2486 (1968). Method: spectrophotometry.
  - K' 2.4E-07, T 298.15 K, pH 8, rating C